# Conserved oligomeric Golgi (COG) complex

Organism: Homo sapiens

## Subunits
Conserved oligomeric Golgi complex subunit 1 (COG1, UniProt Q8WTW3). Required for normal Golgi function.
Conserved oligomeric Golgi complex subunit 2 (COG2, UniProt Q14746). Required for normal Golgi morphology and function.
Conserved oligomeric Golgi complex subunit 3 (COG3, UniProt Q96JB2). Involved in ER-Golgi transport.
Conserved oligomeric Golgi complex subunit 4 (COG4, UniProt Q9H9E3). Required for normal Golgi function. Plays a role in SNARE-pin assembly and Golgi-to-ER retrograde transport via its interaction with SCFD1.
Conserved oligomeric Golgi complex subunit 5 (COG5, UniProt Q9UP83). Required for normal Golgi function.
Conserved oligomeric Golgi complex subunit 6 (COG6, UniProt Q9Y2V7). Required for normal Golgi function.
Conserved oligomeric Golgi complex subunit 7 (COG7, UniProt P83436). Required for normal Golgi function.
Conserved oligomeric Golgi complex subunit 8 (COG8, UniProt Q96MW5). Required for normal Golgi function.